cholesteryl gamma-linolenate (Homo sapiens): relations recorded in HumanCyc
These relations were computed from reaction records, so a cited paper may support only one of the underlying steps.

cholesteryl gamma-linolenate is produced from cholesterol; gamma-linolenoyl-CoA(4-).